Organism: Homo sapiens
Source: HGNC, functional category of intercellular communication
Parent category: ligand

Members (22):
FGF1, FGF10, FGF11, FGF12, FGF13, FGF14, FGF16, FGF17, FGF18, FGF19, FGF2, FGF20, FGF21, FGF22, FGF23, FGF3, FGF4, FGF5, FGF6, FGF7, FGF8, FGF9

Category: fgf